MNXR134251: Glycerol hydro-lyase

Reaction: lactaldehyde (MNXM732881) + H2O (WATER) = glycerol (MNXM89612)
Mass and charge balanced.
Compounds:
- lactaldehyde (MNXM732881; chebi:18419), C3H6O2, charge 0, SMILES CC(O)C=O
- H2O (WATER; mnx:WATER), H2O, charge 0, SMILES [H]O[H]
- glycerol (MNXM89612; chebi:17754), C3H8O3, charge 0, SMILES OCC(O)CO
EC numbers: 4.2.1.30 (glycerol dehydratase)

The same reaction in each source database:
- ModelSEED rxn00769 (Glycerol hydro-lyase; R01048): Glycerol = H2O + Lactaldehyde
